MNXR181706: aldehyde dehydrogenase [NAD(P)+]

Reaction: NADH (MNXM10) + (5Z,8Z,11Z,14Z)-eicosatetraenoate (MNXM1107770) = isopimara-7,15-dienal (MNXM734844) + NAD(+) (MNXM8) + H2O (WATER)
Not balanced or not checked.
Compounds:
- NADH (MNXM10; chebi:57945), C21H27N7O14P2, charge -2, SMILES NC(=O)C1=CN([C@@H]2O[C@H](COP(=O)([O-])OP(=O)([O-])OC[C@H]3O[C@@H](N4C=NC5=C4N=CN=C5N)[C@H](O)[C@@H]3O)[C@@H](O)[C@H]2O)C=CC1
- (5Z,8Z,11Z,14Z)-eicosatetraenoate (MNXM1107770; chebi:32395), C20H31O2, charge -1, SMILES CCCCC/C=C\C/C=C\C/C=C\C/C=C\CCCC(=O)[O-]
- isopimara-7,15-dienal (MNXM734844; chebi:52485), C20H30O, charge 0, SMILES C=C[C@@]1(C)CC[C@H]2C(=CC[C@@H]3[C@]2(C)CCC[C@@]3(C)C=O)C1
- NAD(+) (MNXM8; chebi:57540), C21H26N7O14P2, charge -1, SMILES NC(=O)C1=CC=C[N+]([C@@H]2O[C@H](COP(=O)([O-])OP(=O)([O-])OC[C@H]3O[C@@H](N4C=NC5=C4N=CN=C5N)[C@H](O)[C@@H]3O)[C@@H](O)[C@H]2O)=C1
- H2O (WATER; mnx:WATER), H2O, charge 0, SMILES [H]O[H]
EC numbers: 1.2.1.5 (aldehyde dehydrogenase [NAD(P)(+)])

The same reaction in each source database:
- ModelSEED rxn36388 (aldehyde dehydrogenase [NAD(P)+]; ALDEHYDE-DEHYDROGENASE-NADORNOP+-RXN.c.metaexp.ARACHIDONIC_ACID_CPD-8728_NAD_NADH; ALDH; aldehyde:NAD(P)+ oxidoreductase): H2O + NAD + Isopimaradienal = NADH + Arachidonate
